Organism: Homo sapiens
Source: UniProt family, family

Members (6):
- SEC23A, SEC23B, SEC24A, SEC24B, SEC24C, SEC24D

Category: SEC23/SEC24